MOCO_RNA_motif regulon
Geobacter sp. FRC-32, RegPrecise 3

Biological process: Molybdopterin biosynthesis; Tungsten homeostasis; Molybdenum homeostasis
Effector: Molybdenum
Regulator family: RF01055
Regulog: MOCO_RNA_motif - Desulfuromonadales
Regulator type: RNA regulatory element
Size: 9 genes in 4 operons
Method: comparative genomics reconstruction; positions are relative to the first gene's start codon

Regulated operons:
- tupP-tupB-tupC. Element: GCTCGAACTTTCTCC... at -429 (score 70.3); GATTCTCAACTCTCC... at -218 (score 68.7). Genes: tupP (Geob_0273): Predicted molybdate/tungstate porin; tupB (Geob_0274): ABC-type tungstate transport system, periplasmic binding protein; tupC (Geob_0275): ABC-type tungstate transport system, ATP-binding protein.
- tupA-tupC-moeA-moaC. Element: TTAAAAACTAAATCT... at -274 (score 62.3). Genes: tupA (Geob_1629): ABC-type tungstate transport system, permease protein; tupC (Geob_1628): ABC-type tungstate transport system, ATP-binding protein; moeA (Geob_1627): Molybdopterin biosynthesis protein MoeA; moaC (Geob_1626): Molybdenum cofactor biosynthesis protein MoaC.
- aor. Element: TCATGTATCATCTCC... at -148 (score 67.5). Genes: aor (Geob_0269): Tungsten-containing aldehyde ferredoxin oxidoreductase (EC 1.2.7.5).
- aor. Element: TGACAAAACAAGTCT... at -140 (score 70.3). Genes: aor (Geob_0113): Tungsten-containing aldehyde ferredoxin oxidoreductase (EC 1.2.7.5).
